microRNA: hsa-miR-6833-5p
Species: Homo sapiens
Database: miRTarBase
Content: experimentally tested microRNA to target interactions; genes are those of the organism named

Weak evidence from HITS-CLIP, PMID 19536157 (5):
MS4A1, GBP4, HEY2, SAMD15, FAM9C

Weak evidence from HITS-CLIP, PMID 23313552 (8):
- E2F2 (E2F transcription factor 2)
- KRR1 (KRR1 small subunit processome component)
- LEPROT (leptin receptor overlapping transcript)
- NT5DC3 (5'-nucleotidase domain containing 3)
- PTPN14 (protein tyrosine phosphatase non-receptor type 14)
- SDHD (succinate dehydrogenase complex subunit D)
- TK1 (thymidine kinase 1)
- WAC (WW domain containing adaptor with coiled-coil)

Weak evidence from HITS-CLIP, PMID 23824327 (6):
- WDR26 (WD repeat domain 26)
- CD55 (CD55 molecule (Cromer blood group))
- IREB2 (iron responsive element binding protein 2)
- PLAG1 (PLAG1 zinc finger)
- PHF13 (PHD finger protein 13)
- C1orf116 (chromosome 1 open reading frame 116)

Weak evidence from HITS-CLIP, PMID 24906430 (1):
- KIAA0040 (KIAA0040)

Weak evidence from HITS-CLIP, PMID 27418678 (1):
EFNB1

Weak evidence from PAR-CLIP, PMID 20371350 (17):
KCNJ10 PAIP2 ANGPTL3 CCDC6 SULT1B1 PPIP5K2 EIF4E TMEM236 LDHD ENTPD1 NREP ADCY2 SOD2 SIGLEC14 NUP188 DNAJC10 CFAP418

Weak evidence from PAR-CLIP, PMID 21572407 (11):
AKAP11 CBY1 OCLN PPP2R5C RNF217 SKI SNRPB2 SRSF11 TMEM97 TPRG1L UBXN2B

Weak evidence from PAR-CLIP, PMID 22012620 (2):
- SNRPD1 (small nuclear ribonucleoprotein D1 polypeptide)
- TXLNG (taxilin gamma)

Weak evidence from PAR-CLIP, PMID 22100165 (2):
MED21, TAF8

Weak evidence from PAR-CLIP, PMID 22291592 (1):
- RPP25L (ribonuclease P/MRP subunit p25 like)

Weak evidence from PAR-CLIP, PMID 23446348 (5):
- RAN (RAN, member RAS oncogene family)
- ARPP19 (cAMP regulated phosphoprotein 19)
- UBE2D3 (ubiquitin conjugating enzyme E2 D3)
- BCL2L13 (BCL2 like 13)
- GPT2 (glutamic--pyruvic transaminase 2)

Weak evidence from PAR-CLIP, PMID 23592263 (17):
ARID5B, ASAH2, BCAT1, BZW1, C8orf58, CRCP, CREBRF, LCLAT1, NRAS, PDP2, POLQ, PRKAA1, REST, SCD, SRP9, STYX, ZNF101

Weak evidence from PAR-CLIP, PMID 24398324 (9):
DNAJB9, DNTTIP2, HSPB8, INTU, MBD4, OVOL1, TMEM106B, ZC3H11A, ZNF106

Weak evidence from PAR-CLIP, PMID 26701625 (4):
RAB11FIP4, PPIB, DLG5, ESS2

Weak evidence from PAR-CLIP, PMID 27292025 (2):
MYO18A, STAR
